3,7-dimethylmyricetin (cpd33244) in ModelSEED biochemistry

formula C17H13O8, charge -1, mass 346.293; SMILES COc1cc([O-])c2c(=O)c(OC)c(-c3cc(O)c(O)c(O)c3)oc2c1; InChIKey AYZJFGWBKISWDK-UHFFFAOYSA-M

Synonyms: myricetin 3,7-dimethyl ether

MetaCyc CPD-14942

Formed in:
- S-Adenosyl-L-methionine + 7-O-methylmyricetin <=> S-Adenosyl-homocysteine + H+ + 3,7-dimethylmyricetin (rxn41593)
- S-Adenosyl-L-methionine + 3-O-methylmyricetin <=> S-Adenosyl-homocysteine + H+ + 3,7-dimethylmyricetin (rxn48565)
Consumed in:
- S-Adenosyl-L-methionine + 3,7-dimethylmyricetin <=> S-Adenosyl-homocysteine + 3,7,3'-trimethylmyricetin (rxn41642)